Organism: Salmonella enteritidis PT4 (strain P125109)

Sub-pathway: D-glyceraldehyde 3-phosphate and acetaldehyde from 2-deoxy-alpha-D-ribose 1-phosphate
Step 1 of 2: Phosphopentomutase, gene deoB (SEN4330), UniProt B5R2J8, EC 5.4.2.7
  2-deoxy-alpha-D-ribose 1-phosphate = 2-deoxy-D-ribose 5-phosphate [RHEA:27658]
  alpha-D-ribose 1-phosphate = D-ribose 5-phosphate [RHEA:18793]
  Cofactors: Mn(2+)
  Location: Cytoplasm
  Evidence for the pathway: by sequence model

Pathway: 2-deoxy-D-ribose 1-phosphate degradation (carbohydrate degradation) in Salmonella enteritidis PT4 (strain P125109).
